Pathway figure: Anti-inflammatory Effects of Empagliflozin and Gemigliptin on LPS-Stimulated Macrophage via the IKK/NFKB, MKK7/JNK, and JAK2/STAT1 Signalling Pathways
Paper: Anti-inflammatory Effects of Empagliflozin and Gemigliptin on LPS-Stimulated Macrophage via the IKK/NF-κB, MKK7/JNK, and JAK2/STAT1 Signalling Pathways. Nami Lee, et al. J Immunol Res. 2021;2021:9944880. PMC8192181, F5
Candidate Homo sapiens genes, from OCR of the figure and alias matching: JAK2, STAT3, TNF, IL16, CCL3, CCL5, CXCL10

Caption: Proposal of a proinflammatory pathway inhibited by empagliflozin (SGLT2 inhibitor) and gemigliptin (DPP-4 inhibitor) in LPS-activated RAW 264.7 macrophages.
